Reaction: diphosphate (MNXM11) + an L-cysteinyl-[PCP2 domain within HctE NRPS] (MNXM1562838) + AMP (MNXM728294) = a holo PCP2 domain within [HctE NRPS] (MNXM1562905) + ATP (MNXM3) + L-cysteine (MNXM738068)
Mass and charge balanced.
Compounds:
- diphosphate (MNXM11; chebi:33019), HO7P2, charge -3, SMILES [H]OP(=O)([O-])OP(=O)([O-])[O-]
- an L-cysteinyl-[PCP2 domain within HctE NRPS] (MNXM1562838; metacycM:Cys-HctE-PCP2), C17H31N4O9PS2*2, charge 0, SMILES [*]N[C@@H](COP(=O)([O-])OCC(C)(C)[C@@H](O)C(=O)NCCC(=O)NCCSC(=O)[C@@H]([NH3+])CS)C([*])=O
- AMP (MNXM728294; chebi:456215), C10H12N5O7P, charge -2, SMILES NC1=NC=NC2=C1N=CN2[C@@H]1O[C@H](COP(=O)([O-])[O-])[C@@H](O)[C@H]1O
- a holo PCP2 domain within [HctE NRPS] (MNXM1562905; metacycM:HctE-PCP2-Domain), C14H25N3O8PS*2, charge -1, SMILES [*]N[C@@H](COP(=O)([O-])OCC(C)(C)[C@@H](O)C(=O)NCCC(=O)NCCS)C([*])=O
- ATP (MNXM3; chebi:30616), C10H12N5O13P3, charge -4, SMILES NC1=NC=NC2=C1N=CN2[C@@H]1O[C@H](COP(=O)([O-])OP(=O)([O-])OP(=O)([O-])[O-])[C@@H](O)[C@H]1O
- L-cysteine (MNXM738068; chebi:35235), C3H7NO2S, charge 0, SMILES [NH3+][C@@H](CS)C(=O)[O-]

The same reaction in each source database:
- MetaCyc: L-cysteine + a holo PCP2 domain within [HctE NRPS] + ATP => an L-cysteinyl-[PCP2 domain within HctE NRPS] + AMP + diphosphate

Names: L-cysteine--[L-cysteinyl-carrier protein] ligase
EC numbers: 6.2.1.69 (L-cysteine--[L-cysteinyl-carrier protein] ligase)
Source identifiers: MetaCyc RXN-23061
MetaNetX MNXR199753
